# ESX secretion-associated protein EspD/H
KEGG ortholog K27090
Symbol: espD_H

Functional classification:
KEGG Orthology (KO) > Brite Hierarchies > Protein families: signaling and cellular processes > Secretion system
Secretion system > Type VII secretion system > ESX secretion system protein

Genes in model organisms:
Mycobacterium tuberculosis H37Rv: espD, espH

Cross-references:
TC: 3.A.24.1

References:
Bitter W et al. Systematic genetic nomenclature for type VII secretion systems. PLoS Pathog 5:e1000507 (2009) doi:10.1371/journal.ppat.1000507
